# HSD17B10, hydroxysteroid (17-beta) dehydrogenase 10 (Homo sapiens)

Lipid-related gene in the LIPID MAPS Proteome Database (LMP000324). Gene ID 3028. UniProt Q99714.

Synonyms: 17b-HSD10; ABAD; CAMR; DUPXp11.22; ERAB; HADH2; HCD2; MHBD; MRPP2; MRX17; MRX31; MRXS10; SCHAD; SDR5C1
Alternate names: 3-hydroxyacyl-CoA dehydrogenase type-2; mitochondrial RNase P subunit 2; AB-binding alcohol dehydrogenase; mitochondrial ribonuclease P protein 2; 3-hydroxy-2-methylbutyryl-CoA dehydrogenase; short chain type dehydrogenase/reductase XH98G2; amyloid-beta peptide binding alcohol dehydrogenase; short chain L-3-hydroxyacyl-CoA dehydrogenase type 2; short chain dehydrogenase/reductase family 5C, member 1; endoplasmic reticulum-associated amyloid beta-peptide-binding protein
Map Location: Xp11.2
EC Number: 1.1.1.35
Summary: This gene encodes 3-hydroxyacyl-CoA dehydrogenase type II, a member of the short-chain dehydrogenase/reductase superfamily. The gene product is a mitochondrial protein that catalyzes the oxidation of a wide variety of fatty acids and steroids, and is a subunit of mitochondrial ribonuclease P, which is involved in tRNA maturation. The protein has been implicated in the development of Alzheimer disease, and mutations in the gene are the cause of 17beta-hydroxysteroid dehydrogenase type 10 (HSD10) deficiency. Several alternatively spliced transcript variants have been identified, but the full-length nature of only two transcript variants has been determined. [provided by RefSeq, Aug 2014]
Biophysicochemical Properties: Kinetic parameters: KM=25.7 uM for acetoacetyl-CoA (in the presence of 0.2 mM NADH, at pH 7.0 and 25 degrees Celsius) ; KM=85.2 uM for beta-hydroxybutyryl-CoA (in the presence of 1 mM NAD, at pH 9.3 and 25 degrees Celsius) ; KM=41 uM for androsterone (in the presence of 1 mM NAD, at pH 9.3 and 25 degrees Celsius) ; KM=5 uM for 5-alpha-pregnan-20-beta-ol-3-one (in the presence of 1 mM NAD, at pH 9.3 and 25 degrees Celsius) ; KM=219 uM for isoursodeoxycholic acid (in the presence of 1 mM NAD, at pH 9.3 and 25 degrees Celsius) ; KM=36.4 uM for chenodeoxycholic acid (in the presence of 1 mM NAD, at pH 9.3 and 25 degrees Celsius) ; KM=1.7 uM for dehydrocorticosterone (in the presence of 1 mM NAD, at pH 9.3 and 25 degrees Celsius) ; KM=30.6 uM for NADH (in the presence of acetoacetyl-CoA, at pH 7.0 and 25 degrees Celsius) ; KM=42.3 uM for NAD (in the presence of beta-hydroxybutyryl-CoA, at pH 9.3 and 25 degrees Celsius) ; pH dependence: Optimum pH is 9.3 for the dehydrogenase reaction at 25 degrees Celsius, and 7.0 for the reductase reaction at 25 degrees Celsius. ;
Catalytic Activity: (2S,3S)-3-hydroxy-2-methylbutanoyl-CoA + NAD(+) = 2-methylacetoacetyl-CoA + NADH.
Catalytic Activity: (S)-3-hydroxyacyl-CoA + NAD(+) = 3-oxoacyl-CoA + NADH.
Catalytic Activity: Testosterone + NAD(P)(+) = androst-4-ene-3,17- dione + NAD(P)H.
Disease: 2-methyl-3-hydroxybutyryl-CoA dehydrogenase deficiency (MHBD deficiency) [MIM
Disease: Mental retardation, X-linked 17 (MRX17) [MIM
Disease: Mental retardation, X-linked, syndromic, 10 (MRXS10) [MIM
Function: Functions in mitochondrial tRNA maturation. Part of mitochondrial ribonuclease P, an enzyme composed of MRPP1/TRMT10C, MRPP2/HSD17B10 and MRPP3/KIAA0391, which cleaves tRNA molecules in their 5'-ends. Catalyzes the beta-oxidation at position 17 of androgens and estrogens and has 3-alpha-hydroxysteroid dehydrogenase activity with androsterone. Catalyzes the third step in the beta-oxidation of fatty acids. Carries out oxidative conversions of 7-alpha-OH and 7-beta-OH bile acids. Also exhibits 20-beta-OH and 21-OH dehydrogenase activities with C21 steroids. By interacting with intracellular amyloid-beta, it may contribute to the neuronal dysfunction associated with Alzheimer disease (AD). {ECO
Similarity: Belongs to the short-chain dehydrogenases/reductases (SDR) family.
Subcellular Location: Mitochondrion {ECO
Subunit: Homotetramer (By similarity). Interacts with MRPP1/TRMT10C and MRPP3/KIAA0391. {ECO
Tissue Specificity: Ubiquitously expressed in normal tissues but is overexpressed in neurons affected in AD.
KEGG pathways: Alzheimer's disease
BioCyc pathways: fatty acid beta-oxidation I; isoleucine degradation I
GO function: 3-hydroxy-2-methylbutyryl-CoA dehydrogenase activity (IEA); 3-hydroxyacyl-CoA dehydrogenase activity (EXP); cholate 7-alpha-dehydrogenase activity (TAS); poly(A) RNA binding (IDA); testosterone dehydrogenase [NAD(P)] activity (IEA)
GO process: branched-chain amino acid catabolic process (TAS); cellular nitrogen compound metabolic process (TAS); lipid metabolic process (TAS); small molecule metabolic process (TAS); tRNA processing (IEA)
GO component: cytoplasm (TAS); endoplasmic reticulum (IEA); mitochondrial inner membrane (IEA); mitochondrial matrix (TAS); mitochondrion (ISS); plasma membrane (TAS)
Domains: Glucose/ribitol dehydrogenase; NAD(P)-binding domain; Short-chain dehydrogenase/reductase SDR; Short-chain dehydrogenase/reductase, conserved site